# Thr_leader regulon

Organism: Citrobacter koseri ATCC BAA-895
Source: RegPrecise 3
Regulator type: RNA regulatory element
Size: 3 genes in 1 operons
Method: comparative genomics reconstruction; positions are relative to the first gene's start codon

Regulated operons:
Operon thrA-thrB-thrC
  Element: ATGAATCGCATCAGC... at -147 (score 124.5)
  thrA (CKO_03385): Aspartokinase (EC 2.7.2.4) / Homoserine dehydrogenase (EC 1.1.1.3)
  thrB (CKO_03384): Homoserine kinase (EC 2.7.1.39)
  thrC (CKO_03383): Threonine synthase (EC 4.2.3.1)

Biological process: Threonine biosynthesis
Regulator family: RF00506
Regulog: Thr_leader - Enterobacteriales
